Compound: 2,3-Dihydroxybenzoyl-[aryl-carrier protein]
KEGG compound C22408
Also called: 2,3-Dihydroxybenzoyl-[acp]

## Properties
- Formula: C7H5O3SR

## Reactions
- (2,3-Dihydroxybenzoyl)adenylate + Aryl-carrier protein <=> AMP + 2,3-Dihydroxybenzoyl-[aryl-carrier protein] (R12776, EC 6.2.1.71)
- ATP + 2,3-Dihydroxybenzoate + Aryl-carrier protein <=> AMP + Diphosphate + 2,3-Dihydroxybenzoyl-[aryl-carrier protein] (R12777, EC 6.2.1.71)

## Comment
- Generic compound in reaction hierarchy

## Cross-references
- PubChem: 497619768
